Pathway: tricarboxylic acid cycle
Organism: Bartonella vinsonii subsp. berkhoffii

Class: Carbohydrate metabolism

Sub-pathway: isocitrate from oxaloacetate
Step 1 of 2: Citrate synthase, gene gltA, UniProt P51035, EC 2.3.3.16
  oxaloacetate + acetyl-CoA + H2O = citrate + CoA + H(+) [RHEA:16845]
